Text mining of the figure suggests these Homo sapiens genes: MAF, HSF1, KEAP1, CUL3

Caption: Signaling pathways modulated by electrophilic lipids. (a) Nrf2-dependent antioxidant response. Under basal conditions, Keap1 binds to Nrf2, sending it to proteasomal degradation via cullin-3-dependent ubiquitination. Electrophilic lipids react with target cysteines on Keap1 inhibiting ubiquitination of Nrf2 and promoting nuclear accumulation of Nrf2 which leads to the activation of ARE-dependent genes; (b) Heat shock response. Under basal conditions, inert Hsf1 is found in the cytoplasm bound with Hsp72 and Hsp90. Electrophiles react with Hsp72 and Hsp90 and promote Hsf1 release, phosphorylation, trimerization, and translocation to the nucleus where Hsf1 activates the transcription of heat shock response genes. (c) NF-κB pathway. Under basal conditions, IKK phosphorylates IκB, causing the release of the heterodimer p50/p65 which translocates to the nucleus and activates a variety of proinflammatory mediators. Electrophiles react with IKK leading to kinase inhibition and blocking NF-κB activation. In addition, covalent reaction of electrophiles with target cysteines in the DNA-binding domain of p65 and p50 inhibits their binding to DNA.
Paper: Endogenous Generation and Signaling Actions of Omega-3 Fatty Acid Electrophilic Derivatives. Chiara Cipollina. Biomed Res Int. 2015;2015:501792. PMC4538325, F3
Pathway figure: Signaling pathways modulated by electrophilic lipids
